Organism: Thermoanaerobacter pseudethanolicus (strain ATCC 33223 / 39E) (Clostridium thermohydrosulfuricum)

Sub-pathway: sn-glycerol 3-phosphate from glycerol
Step 1 of 1: Glycerol kinase, gene glpK (Teth39_0536), UniProt B0K754, EC 2.7.1.30
  glycerol + ATP = sn-glycerol 3-phosphate + ADP + H(+) [RHEA:21644]
  Regulation: Activated by phosphorylation and inhibited by fructose 1,6-bisphosphate (FBP).
  Evidence for the pathway: by sequence model

Pathway: glycerol degradation via glycerol kinase pathway (polyol metabolism) in Thermoanaerobacter pseudethanolicus (strain ATCC 33223 / 39E) (Clostridium thermohydrosulfuricum).
